E3 ubiquitin ligase: TRIM27 (tripartite motif containing 27)
Species: Homo sapiens
Database: UbiBrowser, known E3 ligase substrates
Description: E3 family: RING

Substrates (7):
- WASHC1 (WASH complex subunit 1): WASH1_HUMAN: Ubiquitinated at Lys-220 via 'Lys-63'-linked ubiquitin chains by the TRIM27:MAGEL2 E3 ubiquitin ligase complex; PMID 23452853
- PTEN (phosphatase and tensin homolog): Moreover, TRIM27 interacted with PTEN and mediated its poly-ubiquitination in ESCC cells; PMID 31719796
- PIK3C2B (phosphatidylinositol-4-phosphate 3-kinase catalytic subunit type 2 beta): PMID 22128329
- TBK1 (TANK binding kinase 1): Knockout of endogenous USP7 led to enhanced TRIM27 degradation and reduced TBK1 ubiquitination and degradation, resulting in enhanced type I IFN signaling; PMID 29688809
- PIAS3 (protein inhibitor of activated STAT 3): More importantly, TRIM27 interacted with PIAS3, and its overexpression promoted PIAS3 ubiquitination in HaCaT cells; PMID 31747314
- CDKN1A (cyclin dependent kinase inhibitor 1A): TRIM27 Functions as a Novel Oncogene in Non-Triple-Negative Breast Cancer by Blocking Cellular Senescence through p21 Ubiquitination; PMID 33251042
- TEAD4 (TEA domain transcription factor 4): TRIM27 is a novel E3 ubiquitin ligase that induces K27/48-linked ubiquitination of unpalmitoylated TEAD4 at Lys278; PMID 33993634
